Binding of viral S-glycoprotein to ACE2 receptor leading to dysgeusia
Adverse outcome pathway 381, AOP-Wiki. Short name: S glycoprotein, taste impairment
OECD status: Under Development

Events in order:
1. Molecular initiating event: Binding to ACE2 [molecular level]
2. Key event: Downregulation, ACE2 [cellular level]
3. Key event: Increased Angiotensin II [cellular level]
4. Key event: Imbalanced salty and sweet taste responses [tissue level]
5. Key event: Impaired gustatory nerve [tissue level]
6. Adverse outcome: dysgeusia [organ level]

Causal links:
- Binding to ACE2 leads to Downregulation, ACE2 (adjacent, evidence moderate)
- Downregulation, ACE2 leads to Increased Angiotensin II (adjacent, evidence low)
- Increased Angiotensin II leads to Imbalanced salty and sweet taste responses (adjacent, evidence low)
- Imbalanced salty and sweet taste responses leads to Impaired gustatory nerve (adjacent, evidence low)
- Impaired gustatory nerve leads to dysgeusia (adjacent, evidence low)

Evidence for chemical initiation (Binding to ACE2):
Receptor recognition is an essential determinant of molecular level in this AOP. ACE2 was reported as an entry receptor for SARS-CoV-2. The viral entry process is mediated by the envelope-embedded surface-located spike (S) glycoprotein. Jun Lan and Walls, A.C et al (Nature 581, 215–220; Cell 180, 281–292) demonstrated a critical initial step of infection at the molecular level from the interaction of ACE2 and S protein. ACE2 has shown that receptor binding affinity to S protein is nM range. To elucidate the interaction between the SARS-CoV-2 RBD and ACE2 at a higher resolution, they also determined the structure of the SARS-CoV-2 RBD–ACE2 complex using X-ray crystallography. The expression and distribution of the ACE2 in human body may indicate the potential infection of SARS-CoV-2. Through the developed single-cell RNA sequencing (scRNA-Seq) technique and single-cell transcriptomes based on the public database, researchers analyzed the ACE2 RNA expression profile at single-cell resolution. High ACE2 expression was identified in type II alveolar cells (Zou, X. et al. Front. Med.2020)
SARS-CoV-2 belongs to the Coronaviridae family, which includes evolutionary related enveloped (+) strand RNA viruses of vertebrates, such as seasonal common coronaviruses, SARS-CoV and CoV-NL63, SARS-CoV (Kim Young Jun et al)
Human viruses strains | Genus | Major cell receptor | First report | Animal reservoir | Intermediate host | Pathology | Diagnostic test | Evidence
HCoV-NL63 | Alphacoronavirus | ACE2 | 2004 | Bat | Unknown | Mild respiratory tract illness | RT-PCR, IF, ELISA, WB | Strong
SARS-CoV | Betacoronavirus | ACE2 | 2003 | Bat | Pangolin | Severe acute respiratory syndrome | RT-PCR, IF, ELISA, WB | Strong
SARS-CoV-2 | Betacoronavirus | ACE2 | 2020 | Bat | Pangolin | Severe acute respiratory syndrome | RT-PCR, IF, ELISA, WB | Strong